Compound: Enniatin B
KEGG compound C15740

[Properties]
Formula: C33H57N3O9
Exact mass: 639.4095
Mol weight: 639.82
Sequence: 0 Ala  1 Val  2 Val  3 Val  4 Val  5 Val
Type: NRP
Organism: Verticillium hemipterigenum BCC 1449

[Classification]
Natural toxins > Fungal toxins > Mycotoxins > Others

[Cross-references]
CAS: 917-13-5
PubChem: 47205066
KNApSAcK: C00018905
NIKKAJI: J15.478D
